A drug group

Class
* Blood modifier agent
* DG01950  Antithrombotic agent
* DG01511  Thrombin inhibitor

Name of this drug group: Bivalirudin
KEGG drug group DG02963

Members
* D03136  Bivalirudin (USAN/INN)
* D11280  Bivalirudin trifluoroacetate (USAN)  <US>
